Automatic matches of the figure's words to Homo sapiens gene names (unchecked): NEDD4L, NEDD4, PTEN, IGF1R, ANXA2, TXNIP, FBP1, MMP1

Caption: NDDD4/NDDD4L signaling pathway in liver injury/gallbladder cancer/bile duct cancer/pancreatic cancer
Paper: NEDD4 and NEDD4L: Ubiquitin Ligases Closely Related to Digestive Diseases. Jiafan Xu, et al. Biomolecules. 2024 May;14(5). PMC11117611, F6
Pathway figure: NEDD4 and NEDD4L: Ubiquitin Ligases Closely Related to Digestive Diseases
